Ozone (part 14 of 32)
Mus musculus, Comparative Toxicogenomics Database, MeSH D010126

- [Air Pollutants results in increased abundance of [Ozone co-treated with Soot]] which results in decreased expression of HYAL2 mRNA (PMID 34911549)
- [Air Pollutants results in increased abundance of Ozone] which results in decreased expression of HYDIN mRNA (PMID 34911549)
- [Air Pollutants results in increased abundance of Ozone] which results in decreased expression of HYI mRNA (PMID 34911549)
- [Air Pollutants results in increased abundance of [Ozone co-treated with Soot]] which results in increased expression of HYLS1 mRNA (PMID 34911549)
- [Air Pollutants results in increased abundance of Ozone] which results in increased expression of HYLS1 mRNA (PMID 34911549)
- [Air Pollutants results in increased abundance of [Ozone co-treated with Soot]] which results in decreased expression of ICA1 mRNA (PMID 34911549)
- [Air Pollutants results in increased abundance of Ozone] which results in increased expression of ICAM1 mRNA (PMID 34911549)
- [Air Pollutants results in increased abundance of [Ozone co-treated with Soot]] which results in decreased expression of ICAM2 mRNA (PMID 34911549)
- [Air Pollutants results in increased abundance of Ozone] which results in decreased expression of ICAM2 mRNA (PMID 34911549)
- [Air Pollutants results in increased abundance of Ozone] which results in decreased expression of ID1 mRNA (PMID 34911549)
- [Air Pollutants results in increased abundance of [Ozone co-treated with Soot]] which results in decreased expression of ID3 mRNA (PMID 34911549)
- [Air Pollutants results in increased abundance of Ozone] which results in decreased expression of ID3 mRNA (PMID 34911549)
- [Air Pollutants results in increased abundance of Ozone] which results in decreased expression of ID4 mRNA (PMID 27106289)
- [Air Pollutants results in increased abundance of [Ozone co-treated with Soot]] which results in decreased expression of IDH3A mRNA (PMID 34911549)
- [Air Pollutants results in increased abundance of Ozone] which results in increased expression of IDI1 mRNA (PMID 34911549)
- [Air Pollutants results in increased abundance of [Ozone co-treated with Soot]] which results in decreased expression of IDO1 mRNA (PMID 34911549)
- [Air Pollutants results in increased abundance of Ozone] which results in increased expression of IDO1 mRNA (PMID 36675130)
- [Air Pollutants results in increased abundance of Ozone] which results in decreased expression of IER2 mRNA (PMID 34911549)
- [Air Pollutants results in increased abundance of [Ozone co-treated with Soot]] which results in decreased expression of IFFO1 mRNA (PMID 34911549)
- [Air Pollutants results in increased abundance of [Ozone co-treated with Soot]] which results in decreased expression of IFI203 mRNA (PMID 34911549)
- [Air Pollutants results in increased abundance of [Ozone co-treated with Soot]] which results in decreased expression of IFI204 mRNA (PMID 34911549)
- [Air Pollutants results in increased abundance of Ozone] which results in increased expression of IFI205 mRNA (PMID 27106289)
- [Air Pollutants results in increased abundance of [Ozone co-treated with Soot]] which results in decreased expression of IFI206 mRNA (PMID 34911549)
- [Air Pollutants results in increased abundance of Ozone] which results in decreased expression of IFI206 mRNA (PMID 34911549)
- [Air Pollutants results in increased abundance of [Ozone co-treated with Soot]] which results in decreased expression of IFI208 mRNA (PMID 34911549)
- [Air Pollutants results in increased abundance of Ozone] which results in decreased expression of IFI208 mRNA (PMID 34911549)
- [Air Pollutants results in increased abundance of [Ozone co-treated with Soot]] which results in decreased expression of IFI209 mRNA (PMID 34911549)
- [Air Pollutants results in increased abundance of Ozone] which results in decreased expression of IFI209 mRNA (PMID 34911549)
- [Air Pollutants results in increased abundance of [Ozone co-treated with Soot]] which results in decreased expression of IFI213 mRNA (PMID 34911549)
- [Air Pollutants results in increased abundance of Ozone] which results in decreased expression of IFI213 mRNA (PMID 34911549)
- [Air Pollutants results in increased abundance of [Ozone co-treated with Soot]] which results in decreased expression of IFI214 mRNA (PMID 34911549)
- [Air Pollutants results in increased abundance of Ozone] which results in decreased expression of IFI27 mRNA (PMID 34911549)
- [Air Pollutants results in increased abundance of [Ozone co-treated with Soot]] which results in decreased expression of IFI27L2A mRNA (PMID 34911549)
- [Air Pollutants results in increased abundance of Ozone] which results in decreased expression of IFI27L2A mRNA (PMID 34911549)
- [Air Pollutants results in increased abundance of Ozone] which results in decreased expression of IFI44 mRNA (PMID 34911549)
- [Air Pollutants results in increased abundance of [Ozone co-treated with Soot]] which results in decreased expression of IFI47 mRNA (PMID 34911549)
- [Air Pollutants results in increased abundance of Ozone] which results in decreased expression of IFI47 mRNA (PMID 34911549)
- [Air Pollutants results in increased abundance of [Ozone co-treated with Soot]] which results in decreased expression of IFIT1 mRNA (PMID 34911549)
- [Air Pollutants results in increased abundance of Ozone] which results in decreased expression of IFIT1 mRNA (PMID 34911549)
- [Air Pollutants results in increased abundance of [Ozone co-treated with Soot]] which results in increased expression of IFIT1BL1 mRNA (PMID 34911549)
- [Air Pollutants results in increased abundance of [Ozone co-treated with Soot]] which results in increased expression of IFIT3 mRNA (PMID 34911549)
- [Air Pollutants results in increased abundance of Ozone] which results in increased expression of IFIT3 mRNA (PMID 34911549)
- [Air Pollutants results in increased abundance of [Ozone co-treated with Soot]] which results in decreased expression of IFITM10 mRNA (PMID 34911549)
- [Air Pollutants results in increased abundance of Ozone] which results in decreased expression of IFITM10 mRNA (PMID 34911549)
- pyrazolanthrone promotes the reaction [Ozone results in increased expression of IFITM6 mRNA] (PMID 17460151)
- TTPA protein affects the reaction [Ozone results in decreased expression of IFITM6 mRNA] (PMID 19555225)
- alpha-Tocopherol inhibits the reaction [Ozone promotes the reaction [Ovalbumin results in increased expression of IFNG protein]] (PMID 29284473)
- NFKB1 gene mutant form inhibits the reaction [Ozone promotes the reaction [[Lipopolysaccharides co-treated with IFNG protein] results in increased activity of NOS2 protein]] (PMID 15064226)
- Ozone inhibits the reaction [[[Industrial Waste results in increased abundance of Water Pollutants] which co-treated with naphthenic acid] inhibits the reaction [[Lipopolysaccharides co-treated with IFNG] results in increased expression of NOS1 mRNA]] (PMID 21940034)
- Ozone inhibits the reaction [[[Industrial Waste results in increased abundance of Water Pollutants] which co-treated with naphthenic acid] results in decreased expression of IFNG mRNA] (PMID 21940034)
- Ozone inhibits the reaction [[Water Pollutants co-treated with naphthenic acid co-treated with Lipopolysaccharides co-treated with IFNG] results in decreased expression of IL1 mRNA] (PMID 21940034)
- Ozone inhibits the reaction [[Water Pollutants co-treated with naphthenic acid co-treated with Lipopolysaccharides co-treated with IFNG] results in increased expression of IL12B mRNA] (PMID 21940034)
- Ozone inhibits the reaction [[Water Pollutants co-treated with naphthenic acid co-treated with Lipopolysaccharides co-treated with IFNG] results in increased expression of TNF mRNA] (PMID 21940034)
- Ozone promotes the reaction [[Lipopolysaccharides co-treated with IFNG protein] results in increased activity of NOS2 protein] (PMID 15064226)
- Ozone promotes the reaction [Ovalbumin results in increased expression of IFNG protein] (PMID 29284473)
- SB 239063 inhibits the reaction [Ozone promotes the reaction [Ovalbumin results in increased expression of IFNG protein]] (PMID 29284473)
- [Vehicle Emissions results in increased abundance of Ozone] which results in increased expression of IFNG mRNA (PMID 21355040)
- [Air Pollutants results in increased abundance of [Ozone co-treated with Soot]] which results in increased expression of IFRD1 mRNA (PMID 34911549)
- [Air Pollutants results in increased abundance of Ozone] which results in increased expression of IFRD1 mRNA (PMID 34911549)
- [Air Pollutants results in increased abundance of [Ozone co-treated with Soot]] which results in increased expression of IFRD2 mRNA (PMID 34911549)
- [Air Pollutants results in increased abundance of [Ozone co-treated with Soot]] which results in increased expression of IFT22 mRNA (PMID 34911549)
- [Air Pollutants results in increased abundance of Ozone] which results in increased expression of IFT22 mRNA (PMID 34911549)
- [Air Pollutants results in increased abundance of [Ozone co-treated with Soot]] which results in increased expression of IFT25 mRNA (PMID 34911549)
- [Air Pollutants results in increased abundance of [Ozone co-treated with Soot]] which results in increased expression of IFT46 mRNA (PMID 34911549)
- [Air Pollutants results in increased abundance of [Ozone co-treated with Soot]] which results in increased expression of IFT56 mRNA (PMID 34911549)
- [Air Pollutants results in increased abundance of [Ozone co-treated with Soot]] which results in increased expression of IFT70A1 mRNA (PMID 34911549)
- [Air Pollutants results in increased abundance of Ozone] which results in increased expression of IFT70A1 mRNA (PMID 34911549)
- [Air Pollutants results in increased abundance of [Ozone co-treated with Soot]] which results in increased expression of IFT70B mRNA (PMID 34911549)
- [Air Pollutants results in increased abundance of [Ozone co-treated with Soot]] which results in increased expression of IFT74 mRNA (PMID 34911549)
- [Air Pollutants results in increased abundance of [Ozone co-treated with Soot]] which results in increased expression of IFT80 mRNA (PMID 34911549)
- [Air Pollutants results in increased abundance of [Ozone co-treated with Soot]] which results in increased expression of IFTAP mRNA (PMID 34911549)
- [Air Pollutants results in increased abundance of Ozone] which results in increased expression of IFTAP mRNA (PMID 34911549)
- [Air Pollutants results in increased abundance of Ozone] which results in increased expression of IGBP1 mRNA (PMID 27106289)
- [Air Pollutants results in increased abundance of Ozone] which results in decreased expression of IGF2 mRNA (PMID 34911549)
- [Air Pollutants results in increased abundance of [Ozone co-treated with Soot]] which results in increased expression of IGF2BP1 mRNA (PMID 34911549)
- [Air Pollutants results in increased abundance of Ozone] which results in increased expression of IGF2BP1 mRNA (PMID 34911549)
- [Air Pollutants results in increased abundance of [Ozone co-treated with Soot]] which results in decreased expression of IGFBP2 mRNA (PMID 34911549)
- [Air Pollutants results in increased abundance of Ozone] which results in decreased expression of IGFBP2 mRNA (PMID 34911549)
- [Air Pollutants results in increased abundance of [Ozone co-treated with Soot]] which results in decreased expression of IGFBP3 mRNA (PMID 34911549)
- [Air Pollutants results in increased abundance of Ozone] which results in decreased expression of IGFBP3 mRNA (PMID 27106289, 34911549)
- TTPA protein affects the reaction [Ozone results in decreased expression of IGFBP3 mRNA] (PMID 19555225)
- [Air Pollutants results in increased abundance of Ozone] which results in decreased expression of IGFBP5 mRNA (PMID 34911549)
- [Air Pollutants results in increased abundance of [Ozone co-treated with Soot]] which results in decreased expression of IGFBP6 mRNA (PMID 34911549)
- [Air Pollutants results in increased abundance of Ozone] which results in decreased expression of IGFBP6 mRNA (PMID 34911549)
- [Air Pollutants results in increased abundance of Ozone] which results in decreased expression of IGHA mRNA (PMID 34911549)
- [Air Pollutants results in increased abundance of [Ozone co-treated with Soot]] which results in decreased expression of IGHD mRNA (PMID 34911549)
- [Air Pollutants results in increased abundance of Ozone] which results in decreased expression of IGHD mRNA (PMID 34911549)
- [Antigens, Dermatophagoides co-treated with Ozone] results in increased expression of IGHE protein (PMID 37733069)
- [Air Pollutants results in increased abundance of Ozone] which results in decreased expression of IGHM mRNA (PMID 34911549)
- [Air Pollutants results in increased abundance of [Ozone co-treated with Soot]] which results in decreased expression of IGHV14-2 mRNA (PMID 34911549)
- [Air Pollutants results in increased abundance of Ozone] which results in decreased expression of IGHV14-2 mRNA (PMID 34911549)
- [Air Pollutants results in increased abundance of [Ozone co-treated with Soot]] which results in decreased expression of IGHV7-1 mRNA (PMID 34911549)
- [Air Pollutants results in increased abundance of Ozone] which results in decreased expression of IGHV7-1 mRNA (PMID 34911549)
- [Air Pollutants results in increased abundance of Ozone] which results in decreased expression of IGKC mRNA (PMID 34911549)
- [Air Pollutants results in increased abundance of [Ozone co-treated with Soot]] which results in decreased expression of IGKV1-110 mRNA (PMID 34911549)
- [Air Pollutants results in increased abundance of [Ozone co-treated with Soot]] which results in decreased expression of IGKV12-46 mRNA (PMID 34911549)
- [Air Pollutants results in increased abundance of Ozone] which results in decreased expression of IGKV12-46 mRNA (PMID 34911549)
- [Air Pollutants results in increased abundance of [Ozone co-treated with Soot]] which results in decreased expression of IGKV14-111 mRNA (PMID 34911549)
- [Air Pollutants results in increased abundance of [Ozone co-treated with Soot]] which results in decreased expression of IGKV15-103 mRNA (PMID 34911549)
- [Air Pollutants results in increased abundance of Ozone] which results in decreased expression of IGKV15-103 mRNA (PMID 34911549)
- [Air Pollutants results in increased abundance of Ozone] which results in decreased expression of IGKV16-104 mRNA (PMID 34911549)
- [Air Pollutants results in increased abundance of Ozone] which results in decreased expression of IGKV4-72 mRNA (PMID 34911549)
- [Air Pollutants results in increased abundance of [Ozone co-treated with Soot]] which results in decreased expression of IGKV5-43 mRNA (PMID 34911549)
- [Air Pollutants results in increased abundance of Ozone] which results in decreased expression of IGKV5-43 mRNA (PMID 34911549)
- [Air Pollutants results in increased abundance of [Ozone co-treated with Soot]] which results in decreased expression of IGKV6-17 mRNA (PMID 34911549)
- [Air Pollutants results in increased abundance of Ozone] which results in decreased expression of IGKV6-17 mRNA (PMID 34911549)
- [Air Pollutants results in increased abundance of [Ozone co-treated with Soot]] which results in decreased expression of IGKV6-23 mRNA (PMID 34911549)
- [Air Pollutants results in increased abundance of Ozone] which results in decreased expression of IGKV6-23 mRNA (PMID 34911549)
- [Air Pollutants results in increased abundance of [Ozone co-treated with Soot]] which results in decreased expression of IGKV6-32 mRNA (PMID 34911549)
- [Air Pollutants results in increased abundance of [Ozone co-treated with Soot]] which results in decreased expression of IGKV8-24 mRNA (PMID 34911549)
- [Air Pollutants results in increased abundance of Ozone] which results in decreased expression of IGKV8-24 mRNA (PMID 34911549)
- [Air Pollutants results in increased abundance of [Ozone co-treated with Soot]] which results in decreased expression of IGLC2 mRNA (PMID 34911549)
- [Air Pollutants results in increased abundance of Ozone] which results in decreased expression of IGLC2 mRNA (PMID 34911549)
- [Air Pollutants results in increased abundance of [Ozone co-treated with Soot]] which results in decreased expression of IGLV1 mRNA (PMID 34911549)
- [Air Pollutants results in increased abundance of Ozone] which results in decreased expression of IGLV1 mRNA (PMID 34911549)
- [Air Pollutants results in increased abundance of [Ozone co-treated with Soot]] which results in decreased expression of IGSF10 mRNA (PMID 34911549)
- [Air Pollutants results in increased abundance of Ozone] which results in decreased expression of IGSF10 mRNA (PMID 27106289, 34911549)
- [Air Pollutants results in increased abundance of [Ozone co-treated with Soot]] which results in increased expression of IGSF11 mRNA (PMID 34911549)
- [Air Pollutants results in increased abundance of [Ozone co-treated with Soot]] which results in decreased expression of IGSF6 mRNA (PMID 34911549)
- [Air Pollutants results in increased abundance of [Ozone co-treated with Soot]] which results in decreased expression of IGTP mRNA (PMID 34911549)
- [Air Pollutants results in increased abundance of Ozone] which results in decreased expression of IGTP mRNA (PMID 34911549)
- Ozone promotes the reaction [Soot results in increased phosphorylation of IKBKB protein] (PMID 27570198)
- [SFTPA2 protein co-treated with Ozone] results in decreased expression of IKBKB mRNA (PMID 29202868)
- [Air Pollutants results in increased abundance of [Ozone co-treated with Soot]] which results in decreased expression of IKZF1 mRNA (PMID 34911549)
- [Air Pollutants results in increased abundance of [Ozone co-treated with Soot]] which results in decreased expression of IKZF3 mRNA (PMID 34911549)
- Ozone inhibits the reaction [[[Industrial Waste results in increased abundance of Water Pollutants] which co-treated with naphthenic acid] results in decreased expression of IL1 mRNA] (PMID 21940034)
- [Air Pollutants results in increased abundance of Ozone] which results in increased expression of IL10 mRNA (PMID 26203683)
- IL10 gene mutant form affects the reaction [Ozone results in increased expression of SOCS3 mRNA] (PMID 20826374)
- [IL10 gene mutant form co-treated with Ozone] results in increased activity of RELA protein (PMID 20826374)
- IL10 gene mutant form promotes the reaction [Ozone results in increased activity of NFKB1 protein] (PMID 20826374)
- IL10 gene mutant form promotes the reaction [Ozone results in increased expression of S100A14 mRNA] (PMID 20826374)
- IL10 gene mutant form promotes the reaction [Ozone results in increased expression of SAA3 mRNA] (PMID 20826374)
- IL10 gene mutant form promotes the reaction [Ozone results in increased expression of WDFY1 mRNA] (PMID 20826374)
- IL10 results in decreased susceptibility to Ozone (PMID 20826374)
- [LEP gene mutant form results in increased susceptibility to Ozone] which results in increased expression of IL10 protein (PMID 27472835)
- NFKB1 gene mutant form inhibits the reaction [Ozone results in decreased expression of IL10 protein] (PMID 15064226)
- SOD1 protein inhibits the reaction [Ozone results in decreased expression of IL10 protein] (PMID 12855403)
- [Air Pollutants results in increased abundance of [Ozone co-treated with Soot]] which results in decreased expression of IL10RA mRNA (PMID 34911549)
- [Air Pollutants results in increased abundance of Ozone] which results in decreased expression of IL10RA mRNA (PMID 34911549)
- [Air Pollutants results in increased abundance of [Ozone co-treated with Soot]] which results in increased expression of IL11 mRNA (PMID 34911549)
- [Air Pollutants results in increased abundance of Ozone] which results in decreased expression of IL11RA1 mRNA (PMID 34911549)
- [LEP gene mutant form results in increased susceptibility to Ozone] which results in increased expression of IL12B protein (PMID 27472835)
- [Ozone co-treated with Lipopolysaccharides] results in increased expression of IL12B protein (PMID 18929643)
- Ozone inhibits the reaction [[[Industrial Waste results in increased abundance of Water Pollutants] which co-treated with naphthenic acid] results in decreased expression of IL12B mRNA] (PMID 21940034)
- [Air Pollutants results in increased abundance of [Ozone co-treated with Soot]] which results in increased expression of IL13 mRNA (PMID 34911549)
- [Air Pollutants results in increased abundance of [Ozone co-treated with Soot]] which results in increased expression of IL13 protein (PMID 34911549)
- [Air Pollutants results in increased abundance of Ozone] promotes the reaction [Ovalbumin results in increased expression of IL13 mRNA] (PMID 24188200)
- [Air Pollutants results in increased abundance of Ozone] promotes the reaction [Ovalbumin results in increased expression of IL13 protein] (PMID 23747851)
- [Air Pollutants results in increased abundance of Ozone] which results in increased expression of IL13 mRNA (PMID 26203683, 34911549)
- [Air Pollutants results in increased abundance of Ozone] which results in increased expression of IL13 protein (PMID 34911549)
- [alpha-Tocopherol co-treated with SB 239063] inhibits the reaction [Ozone promotes the reaction [Ovalbumin results in increased expression of IL13 protein]] (PMID 29284473)
- [Dexamethasone inhibits the reaction [Ovalbumin co-treated with Ozone]] which results in increased expression of IL13 protein (PMID 34760922)
- IL13 protein affects the reaction [Ozone results in increased expression of IL6 protein] (PMID 18417511)
- IL13 protein results in increased susceptibility to Ozone (PMID 18417511)
- IL1RL1 protein affects the reaction [[LEP gene mutant form results in increased susceptibility to Ozone] which results in increased expression of IL13 protein] (PMID 27472835)
- [LEP gene mutant form results in increased susceptibility to Ozone] which results in increased expression of IL13 protein (PMID 27472835)
- Melatonin inhibits the reaction [Ozone promotes the reaction [Ovalbumin results in increased expression of IL13 protein]] (PMID 34146326)
- [Ovalbumin co-treated with Ozone] results in increased expression of IL13 protein (PMID 34760922)
- [Ozone co-treated with Ovalbumin] results in increased expression of IL13 mRNA (PMID 29499403)
- Ozone inhibits the reaction [Ovalbumin results in increased expression of IL13 protein] (PMID 29499403)
- Ozone promotes the reaction [Ovalbumin results in increased expression of IL13 protein] (PMID 29284473, 34146326)
- SB 239063 inhibits the reaction [Ozone promotes the reaction [Ovalbumin results in increased expression of IL13 protein]] (PMID 29284473)
- [Soot co-treated with Ozone] results in increased expression of IL13 mRNA (PMID 36303316)
- [[TCRD protein affects the susceptibility to Dietary Fats] which affects the susceptibility to Ozone] which affects the expression of IL13 protein (PMID 27472835)
- [Vehicle Emissions results in increased abundance of Ozone] which results in increased expression of IL13 mRNA (PMID 21355040)
- Vitamin E inhibits the reaction [Ozone results in increased expression of IL13 protein] (PMID 30090343)
- [Soot co-treated with Ozone] results in increased expression of IL13RA1 mRNA (PMID 36303316)
- [Soot co-treated with Ozone] results in increased expression of IL13RA2 mRNA (PMID 36303316)
- [Air Pollutants results in increased abundance of [Ozone co-treated with Soot]] which results in decreased expression of IL15RA mRNA (PMID 34911549)
- [Air Pollutants results in increased abundance of [Ozone co-treated with Soot]] which results in decreased expression of IL16 mRNA (PMID 34911549)
- [Air Pollutants results in increased abundance of Ozone] which results in decreased expression of IL16 mRNA (PMID 34911549)
- [Air Pollutants results in increased abundance of Ozone] which results in increased expression of IL17A mRNA (PMID 22474022, 24381131, 24823369)
- [Air Pollutants results in increased abundance of Ozone] which results in increased expression of IL17A protein (PMID 24823369)
- [[Air Pollutants results in increased abundance of Ozone] which results in increased expression of SAA3 mRNA] which results in increased expression of IL17A mRNA (PMID 24381131)
- alpha-Tocopherol inhibits the reaction [Ozone promotes the reaction [Ovalbumin results in increased expression of IL17A mRNA]] (PMID 29284473)
- Budesonide inhibits the reaction [Ozone results in increased expression of IL17A protein] (PMID 28279894)
- IL17A protein promotes the reaction [Ozone results in decreased expression of NR3C1 protein] (PMID 27380433)
- IL17A protein promotes the reaction [Ozone results in increased phosphorylation of MAPK14 protein] (PMID 27380433)
- IL23A promotes the reaction [[Air Pollutants results in increased abundance of Ozone] which results in increased expression of IL17A protein] (PMID 27043160)
- IL6 promotes the reaction [[Air Pollutants results in increased abundance of Ozone] which results in increased expression of IL17A mRNA] (PMID 24381131)
- Melatonin inhibits the reaction [Ozone promotes the reaction [Ovalbumin results in increased expression of IL17A protein]] (PMID 34146326)
- [Ovalbumin co-treated with Ozone] results in increased expression of IL17A protein (PMID 34760922)
- Ozone promotes the reaction [Ovalbumin results in increased expression of IL17A mRNA] (PMID 25287866, 29284473)
- Ozone promotes the reaction [Ovalbumin results in increased expression of IL17A protein] (PMID 34146326, 34285515)
- Progesterone promotes the reaction [Budesonide inhibits the reaction [Ozone results in increased expression of IL17A protein]] (PMID 28279894)
- SB 239063 inhibits the reaction [Ozone promotes the reaction [Ovalbumin results in increased expression of IL17A mRNA]] (PMID 29284473)
- TNFRSF1B promotes the reaction [[Air Pollutants results in increased abundance of Ozone] which results in increased expression of IL17A mRNA] (PMID 24823369)
- [Air Pollutants results in increased abundance of [Ozone co-treated with Soot]] which results in increased expression of IL17RA mRNA (PMID 34911549)
- [Air Pollutants results in increased abundance of Ozone] which results in increased expression of IL17RA mRNA (PMID 34911549)
- [Air Pollutants results in increased abundance of [Ozone co-treated with Soot]] which results in decreased expression of IL17RC mRNA (PMID 34911549)
- [Air Pollutants results in increased abundance of [Ozone co-treated with Soot]] which results in decreased expression of IL17RD mRNA (PMID 34911549)
- [Air Pollutants results in increased abundance of Ozone] which results in decreased expression of IL17RD mRNA (PMID 34911549)
- 3-(4-t-butylphenyl)-N-(2,3-dihydrobenzo(b)(1,4)dioxin-6-yl)acrylamide inhibits the reaction [Ozone results in increased expression of IL18 mRNA] (PMID 35928613)
- A 967079 inhibits the reaction [Ozone results in increased expression of IL18 mRNA] (PMID 35928613)
- [Air Pollutants results in increased abundance of Ozone] which results in increased expression of IL18 mRNA (PMID 26731380)
- Glyburide inhibits the reaction [Ozone results in increased expression of IL18 protein] (PMID 32167222)
- Ozone inhibits the reaction [Ovalbumin results in increased expression of IL18 protein] (PMID 29499403)
- sodium bisulfide inhibits the reaction [[Air Pollutants results in increased abundance of Ozone] which results in increased expression of IL18 mRNA] (PMID 26731380)
- [LEP gene mutant form results in increased susceptibility to Ozone] which results in increased expression of IL1A protein (PMID 27472835)
- [Air Pollutants results in increased abundance of [Ozone co-treated with Soot]] which affects the expression of IL1B mRNA (PMID 34911549)
- [Air Pollutants results in increased abundance of [Ozone co-treated with Soot]] which results in increased expression of IL1B protein (PMID 34911549)
- [Air Pollutants results in increased abundance of Ozone] which results in decreased expression of IL1B mRNA (PMID 34911549)
- [Air Pollutants results in increased abundance of Ozone] which results in increased expression of IL1B mRNA (PMID 26203683, 26731380)
- [Air Pollutants results in increased abundance of Ozone] which results in increased expression of IL1B protein (PMID 25010831, 34911549)
- Budesonide inhibits the reaction [Ozone results in increased expression of IL1B protein] (PMID 28279894)
- Docosahexaenoic Acids metabolite inhibits the reaction [Ozone results in increased expression of IL1B mRNA] (PMID 29471542)
- ferric ammonium citrate inhibits the reaction [Ozone results in increased expression of IL1B protein] (PMID 24862973)
- Glyburide inhibits the reaction [Ozone results in increased expression of IL1B protein] (PMID 32167222)
- indole-5-carboxamide inhibits the reaction [Ozone results in increased expression of IL1B mRNA] (PMID 18926814)
- [Ozone co-treated with Vehicle Emissions] results in increased expression of IL1B mRNA (PMID 23358141)
- Ozone inhibits the reaction [Ovalbumin results in increased expression of IL1B mRNA] (PMID 29499403)
- Ozone promotes the reaction [Soot results in increased expression of IL1B mRNA] (PMID 27570198)
- Ozone promotes the reaction [Soot results in increased secretion of IL1B protein] (PMID 27570198)
- [SFTPA2 protein co-treated with Ozone] results in increased expression of IL1B protein (PMID 29202868)
- sodium bisulfide inhibits the reaction [[Air Pollutants results in increased abundance of Ozone] which results in increased expression of IL1B mRNA] (PMID 26731380)
- sodium bisulfide inhibits the reaction [[Air Pollutants results in increased abundance of Ozone] which results in increased expression of IL1B protein] (PMID 25010831)
- [Soot co-treated with Ozone] results in increased expression of IL1B mRNA (PMID 36303316)
- IL1R1 gene mutant form affects the reaction [Ozone results in increased expression of IL6 protein] (PMID 17575079)
- IL1R1 gene mutant form inhibits the reaction [Ozone results in increased expression of IL6 mRNA] (PMID 17575079)
